TPI1: innate immunity interactions
Curated in InnateDB. Organism: Homo sapiens.

EZH2 interacts with TPI1 (physical association). anti bait coimmunoprecipitation, epithelial cell, prostate gland, PMID 24457600; affinity chromatography technology, PMID 24457600
RNF2 interacts with TPI1 (physical association). coimmunoprecipitation, epithelial cell, prostate gland, PMID 24457600; affinity chromatography technology, PMID 24457600
SUZ12 interacts with TPI1 (physical association). anti bait coimmunoprecipitation, epithelial cell, prostate gland, PMID 24457600; affinity chromatography technology, PMID 24457600